MNXR161833: Phospholipid: diacylglycerol acyltransferase (18:1(9Z)/16:1(9Z)/18:1(9Z))

Reaction: 1-22:6(4Z,7Z,10Z,13Z,16Z,19Z)-2-lysophosphatidylethanolamine + Triacylglycerol (18:1(9Z)/16:1(9Z)/18:1(9Z)) = Phosphatidylethanolamine(22:6(4Z,7Z,10Z,13Z,16Z,19Z)/18:1(9Z)) + 1,2-Diacyl-sn-glycerol (1-(9Z)-octadecenoyl,2-(9Z)-hexadecenoyl, 18:1(9Z)/16:1(9Z))
Not balanced or not checked.
Compounds:
- 1-22:6(4Z,7Z,10Z,13Z,16Z,19Z)-2-lysophosphatidylethanolamine (MNXM1091658; biggM:1agpe226)
- Triacylglycerol (18:1(9Z)/16:1(9Z)/18:1(9Z)) (MNXM1094217; biggM:tag1819Z1619Z1819Z)
- Phosphatidylethanolamine(22:6(4Z,7Z,10Z,13Z,16Z,19Z)/18:1(9Z)) (MNXM1093915; biggM:pe226n31819Z)
- 1,2-Diacyl-sn-glycerol (1-(9Z)-octadecenoyl,2-(9Z)-hexadecenoyl, 18:1(9Z)/16:1(9Z)) (MNXM147343; biggM:12dgr1819Z1619Z)

The same reaction in each source database:
- BiGG PLDAGAT_OLE_HDE_OLE_PE_15_c (Phospholipid: diacylglycerol acyltransferase (18:1(9Z)/16:1(9Z)/18:1(9Z))): 1-22:6(4Z,7Z,10Z,13Z,16Z,19Z)-2-lysophosphatidylethanolamine + Triacylglycerol (18:1(9Z)/16:1(9Z)/18:1(9Z)) = 1,2-Diacyl-sn-glycerol (1-(9Z)-octadecenoyl,2-(9Z)-hexadecenoyl, 18:1(9Z)/16:1(9Z)) + Phosphatidylethanolamine(22:6(4Z,7Z,10Z,13Z,16Z,19Z)/18:1(9Z))
